Compound: 5,20-Epoxy-9alpha-hydroxytaxa-11-en-4alpha-yl acetate
KEGG compound C23070

[Properties]
- Formula: C22H34O4
- Exact mass: 362.2457
- Mol weight: 362.50

[Reactions]
- 5,20-Epoxytaxa-11-en-4alpha-yl acetate + [Reduced NADPH---hemoprotein reductase] + Oxygen <=> 5,20-Epoxy-9alpha-hydroxytaxa-11-en-4alpha-yl acetate + [Oxidized NADPH---hemoprotein reductase] + H2O (R13550, EC 1.14.14.185)
- 5,20-Epoxy-9alpha-hydroxytaxa-11-en-4alpha-yl acetate + 2-Oxoglutarate + Oxygen <=> 5,20-Epoxy-9-oxotaxa-11-en-4alpha-yl acetate + Succinate + CO2 + H2O (R13551, EC 1.14.20.16)

[Pathways]
- Diterpenoid biosynthesis (map00904)
- Metabolic pathways (map01100)
- Biosynthesis of secondary metabolites (map01110)

[Cross-references]
- PubChem: 513757657
